Organism: Parvibaculum lavamentivorans (strain DS-1 / DSM 13023 / NCIMB 13966)

Sub-pathway: heme O from protoheme
Step 1 of 1: Protoheme IX farnesyltransferase, gene ctaB (Plav_0671), UniProt A7HQW1, EC 2.5.1.141
  heme b + (2E,6E)-farnesyl diphosphate + H2O = Fe(II)-heme o + diphosphate [RHEA:28070]
  Location: Cell inner membrane; Multi-pass membrane protein
  Evidence for the pathway: by sequence model

Pathway: heme O biosynthesis (porphyrin-containing compound metabolism) in Parvibaculum lavamentivorans (strain DS-1 / DSM 13023 / NCIMB 13966).
